Reaction: a 5'-(N7-methyl 5'-triphosphoguanosine)-(ribonucleotide)-[mRNA] (MNXM1104795) + H2O (WATER) = a 5'-phosphopurine-[mRNA] (MNXM148718) + 2 H(+) (MNXM1) + N(7)-methyl-GDP (MNXM3884)
Mass and charge balanced.
Compounds:
- a 5'-(N7-methyl 5'-triphosphoguanosine)-(ribonucleotide)-[mRNA] (MNXM1104795; metacycM:m7G5-pppR-mRNAs), C16H22N5O20P4*2, charge -3, SMILES [*]OP(=O)([O-])O[C@H]1[C@@H](O)[C@H]([*])O[C@@H]1COP(=O)([O-])OP(=O)([O-])OP(=O)([O-])OC[C@H]1O[C@@H](N2C=[N+](C)C3=C2N=C(N)NC3=O)[C@H](O)[C@@H]1O
- H2O (WATER; mnx:WATER), H2O, charge 0, SMILES [H]O[H]
- a 5'-phosphopurine-[mRNA] (MNXM148718; metacycM:5-P-purine-mRNAs), C5H7O10P2*2, charge -3, SMILES [*]OP(=O)([O-])O[C@H]1[C@@H](O)[C@H]([*])O[C@@H]1COP(=O)([O-])[O-]
- H(+) (MNXM1; mnx:PROTON), H, charge 1, SMILES [H+]
- N(7)-methyl-GDP (MNXM3884; chebi:63714), C11H15N5O11P2, charge -2, SMILES C[N+]1=CN([C@@H]2O[C@H](COP(=O)([O-])OP(=O)([O-])[O-])[C@@H](O)[C@H]2O)C2=C1C(=O)NC(N)=N2

The same reaction in each source database:
- MetaCyc: a 5'-(N7-methyl 5'-triphosphoguanosine)-(ribonucleotide)-[mRNA] + H2O => N7-methylguanosine 5'-diphosphate + a 5'-phosphopurine-[mRNA] + 2 H+

Names: 5'-(N(7)-methylguanosine 5'-triphospho)-[mRNA] hydrolase
EC numbers: 3.6.1.62 (5'-(N(7)-methylguanosine 5'-triphospho)-[mRNA] hydrolase)
Source identifiers: MetaCyc RXN-12817
MetaNetX MNXR117760
